Protoporphyrin-IX biosynthesis in Leptospira borgpetersenii serovar Hardjo-bovis (strain JB197)

Class: Porphyrin-containing compound metabolism

Sub-pathway: 5-aminolevulinate from L-glutamyl-tRNA(Glu)
Step 2 of 2: Glutamate-1-semialdehyde 2,1-aminomutase, gene hemL (LBJ_4011), UniProt Q04NV4, EC 5.4.3.8
  (S)-4-amino-5-oxopentanoate = 5-aminolevulinate [RHEA:14265]
  Cofactors: pyridoxal 5'-phosphate
  Location: Cytoplasm
  Evidence for the pathway: by sequence model
